MNXR180352: TR_met161_c_x

Reaction: glutamate [side 1] = glutamate [side 2]
Mass and charge balanced. Transport between compartments.
Compounds:
- glutamate (MNXM741172; chebi:14321), C5H8NO4, charge -1, SMILES [NH3+]C(CCC(=O)[O-])C(=O)[O-]

The same reaction in each source database:
- ModelSEED rxn33640 (TR_met161_c_x): DL-Glutamate [inside] = DL-Glutamate [outside]
- ModelSEED rxn33641 (TR_met161_c_p): DL-Glutamate [inside] = DL-Glutamate [outside]
- ModelSEED rxn33643 (TR_met161_c_m): DL-Glutamate [inside] = DL-Glutamate [outside]
